Reaction: 2'-dAdA-6-Carboxytetramethylrhodamine (MNXM1099720) + 6-Carboxyfluorescein-dArU-3'-phosphate (MNXM1099721) = 6'-Carboxyfluorescein-dArUdAdA-6-carboxytetramethylrhodamine (MNXM1099722) + H2O (WATER)
Not balanced or not checked.
Compounds:
- 2'-dAdA-6-Carboxytetramethylrhodamine (MNXM1099720; sabiorkM:30187)
- 6-Carboxyfluorescein-dArU-3'-phosphate (MNXM1099721; sabiorkM:30188)
- 6'-Carboxyfluorescein-dArUdAdA-6-carboxytetramethylrhodamine (MNXM1099722; sabiorkM:30189)
- H2O (WATER; mnx:WATER), H2O, charge 0, SMILES [H]O[H]

The same reaction in each source database:
- SABIO-RK: H2O + 6'-Carboxyfluorescein-dArUdAdA-6-carboxytetramethylrhodamine = 2'-dAdA-6-Carboxytetramethylrhodamine + 6-Carboxyfluorescein-dArU-3'-phosphate

Names: pancreatic ribonuclease
EC numbers: 3.1.27; 4.6.1.18 (pancreatic ribonuclease)
Source identifiers: SABIO-RK 14373
MetaNetX MNXR172252
